Drug: Quizartinib dihydrochloride (USAN)
KEGG drug D09956
Also called: Quizartinib hydrochloride (JAN); Vanflyta (TN)

## Properties
* Formula: C29H32N6O4S. 2HCl
* Exact mass: 632.1739
* Mol weight: 633.59

## Efficacy
* Antineoplastic, Receptor tyrosine kinase inhibitor

## Diseases
* Acute myeloid leukemia (FLT3 internal tandem duplication)

## Targets
* FLT3* (CD135) [HSA_VAR:2322v2]

## Pathways of the targets
* Hematopoietic cell lineage (hsa04640)
* Pathways in cancer (hsa05200)

## Networks
* Acute myeloid leukemia (nt06275)

## Metabolism
* Enzyme: CYP3A

## Class
* Antineoplastic
* DG01918  Tyrosine kinase inhibitor
* DG01917  Receptor tyrosine kinase inhibitor
* Metabolizing enzyme substrate
* DG01633  CYP3A/CYP3A4 substrate

## Classification
* Anatomical Therapeutic Chemical (ATC) classification > L ANTINEOPLASTIC AND IMMUNOMODULATING AGENTS > L01 ANTINEOPLASTIC AGENTS > L01E PROTEIN KINASE INHIBITORS > L01EX Other protein kinase inhibitors > L01EX11 Quizartinib
* USP drug classification > Antineoplastics > Molecular Target Inhibitors > Multitargeted Kinase Inhibitors, FLT3 > Quizartinib
* Therapeutic category of drugs in Japan > 4  Agents affecting cellular function > 42  Antineoplastics > 429  Miscellaneous > 4291  Other Antitumors
* Drug groups > Antineoplastic > DG01918  Tyrosine kinase inhibitor > DG01917  Receptor tyrosine kinase inhibitor > DG01364  Quizartinib
* Drug groups > Metabolizing enzyme substrate > DG01633  CYP3A/CYP3A4 substrate > DG01364  Quizartinib
* Target-based classification of drugs > Protein kinases > Receptor tyrosine kinases (RTK) > PDGFR family > FLT3* (CD135) [HSA_VAR:2322v2]
* New drug approvals in the USA [br08319.html] > New molecular entities and new therapeutic biological products
* New drug approvals in Europe [br08329.html] > European public assessment reports (EPAR) authorised medicine
* New drug approvals in Japan [br08318.html] > Drugs with new active ingredients
* New drug approvals in the USA, Europe and Japan [br08328.html] > Approval dates by FDA, EMA and PMDA
* Drug metabolizing enzymes and transporters [br08309.html] > Drug metabolizing enzymes
* Pharmacogenomic biomarkers [br08341.html] > Somatic variations in targeted cancer therapies

## Comment
* Therapeutic category: 4291
* ATC code: L01EX11
* Chemical structure group: DG01364
* Product (DG01364): D09956<JP/US>

## Cross-references
* CAS: 1132827-21-4
* PubChem: 135626681
* LigandBox: D09956
